PYCR2: innate immunity interactions
Curated in InnateDB. Organism: Homo sapiens.

APP interacts with PYCR2 (physical association). protein array, PMID 21832049